Organism: Homo sapiens
Location: Membrane; Multi-pass membrane protein
General function: Involved in ion channel activity
Specific function: Voltage-sensitive calcium channels (VSCC) mediate the entry of calcium ions into excitable cells and are also involved in a variety of calcium-dependent processes, including muscle contraction, hormone or neurotransmitter release, gene expression, cell motility, cell division and cell death. The isoform alpha-1G gives rise to T-type calcium currents. T-type calcium channels belong to the "low-voltage activated (LVA)" group and are strongly blocked by mibefradil. A particularity of this type of channels is an opening at quite negative potentials and a voltage-dependent inactivation. T-type channels serve pacemaking functions in both central neurons and cardiac nodal cells and support calcium signaling in secretory cells and vascular smooth muscle. They may also be involved in the modulation of firing patterns of neurons which is important for information processing as well as in cell growth processes
Domains: Ion_trans (PF00520)

Associated metabolites:
Calcium; Verapamil; Trimethadione (PMID 17139284, 17016423, 17291698, 16171802, 11752352); Cinnarizine (PMID 3530295, 1281221); Ethosuximide (PMID 11752352, 11641441, 19005061, 11274992); O-Desmethylverapamil (D-702) (PMID 19125880, 11752352, 16699084); Zonisamide (PMID 17139284, 17016423, 18433351, 20001433, 14704463, 20025128, 19948168, 15511691, 14965331, 20502722, 19557119, 17762320); Flunarizine (PMID 17139284, 17016423, 19582593, 11784784); Methsuximide (PMID 11641441, 2545161, 19005061, 11274992); Mibefradil

Pathways:
Acebutolol Action Pathway (SMP00296); Alprenolol Action Pathway (SMP00297); Amiodarone Action Pathway (SMP00665); Amlodipine Action Pathway (SMP00376); Arbutamine Action Pathway (SMP00664); Atenolol Action Pathway (SMP00298); Betaxolol Action Pathway (SMP00299); Bevantolol Action Pathway (SMP00668); Bisoprolol Action Pathway (SMP00300); Bopindolol Action Pathway (SMP00657); Bupranolol Action Pathway (SMP00670); Carteolol Action Pathway (SMP00658); Carvedilol Action Pathway (SMP00367); Diltiazem Action Pathway (SMP00359); Disopyramide Action Pathway (SMP00325); Dobutamine Action Pathway (SMP00662); Epinephrine Action Pathway (SMP00661); Esmolol Action Pathway (SMP00301); Felodipine Action Pathway (SMP00377); Flecainide Action Pathway (SMP00331); Fosphenytoin (Antiarrhythmic) Action Pathway (SMP00326); Ibutilide Action Pathway (SMP00332); Isoprenaline Action Pathway (SMP00663); Isradipine Action Pathway (SMP00378); Labetalol Action Pathway (SMP00368); Levobunolol Action Pathway (SMP00666); Lidocaine (Antiarrhythmic) Action Pathway (SMP00328); Metipranolol Action Pathway (SMP00667); Metoprolol Action Pathway (SMP00302); Mexiletine Action Pathway (SMP00329); Muscle/Heart Contraction (SMP00588); Nadolol Action Pathway (SMP00303); Nebivolol Action Pathway (SMP00366); Nifedipine Action Pathway (SMP00379); Nimodipine Action Pathway (SMP00380); Nisoldipine Action Pathway (SMP00381); Nitrendipine Action Pathway (SMP00382); Oxprenolol Action Pathway (SMP00304); Penbutolol Action Pathway (SMP00305); Phenytoin (Antiarrhythmic) Action Pathway (SMP00327); Pindolol Action Pathway (SMP00306); Practolol Action Pathway (SMP00669); Procainamide (Antiarrhythmic) Action Pathway (SMP00324); Propranolol Action Pathway (SMP00307); Quinidine Action Pathway (SMP00323); Sotalol Action Pathway (SMP00660); Timolol Action Pathway (SMP00659); Tocainide Action Pathway (SMP00330); Verapamil Action Pathway (SMP00375)

Gene Ontology:
Component: macromolecular complex; voltage-gated calcium channel complex; calcium channel complex; cation channel complex; ion channel complex; integral to membrane; intrinsic to membrane; cell part; membrane part; protein complex; membrane
Function: cation channel activity; voltage-gated calcium channel activity; calcium channel activity; transporter activity; ion channel activity; ion transmembrane transporter activity; substrate-specific transmembrane transporter activity; transmembrane transporter activity
Process: transmembrane transport; transport; di-, tri-valent inorganic cation transport; divalent metal ion transport; calcium ion transport; cation transport; ion transport; establishment of localization

References:
PMID 12168954, PMID 10574461, PMID 10548410, PMID 10648811, PMID 10692398, PMID 10493502, PMID 9495342

Protein: Voltage-dependent T-type calcium channel subunit alpha-1G (gene CACNA1G, UniProt O43497, HMDBP07495, locus 17q22); also called Cav3.1c, NBR13, Voltage-gated calcium channel subunit alpha Cav3.1